Q7TFA0+RPS27A
Organism: Homo sapiens
Identifier: complex of P62979_Q7TFA0

Regulation collected from pathway and interaction resources:
1. ADRM1+PSMA1+PSMA2+PSMA3+PSMA4+PSMA5+PSMA6+PSMA7+PSMB1+PSMB2+PSMB3+PSMB4+PSMB5+PSMB6+PSMB7+PSMC1+PSMC2+PSMC3+PSMC4+PSMC5+PSMC6+PSMD1+PSMD11+PSMD12+PSMD13+PSMD14+PSMD2+PSMD3+PSMD4+PSMD6+PSMD7+PSMD8+SEM1 complex inhibits Q7TFA0+RPS27A [SIGNOR; PMID 15571818]